Chorismate biosynthesis in Rhizobium meliloti (strain 1021) (Ensifer meliloti) (Sinorhizobium meliloti)

Class: Metabolic intermediate biosynthesis

Sub-pathway: chorismate from D-erythrose 4-phosphate and phosphoenolpyruvate
Step 2 of 7: 3-dehydroquinate synthase, gene aroB (R02676), UniProt Q92ME7, EC 4.2.3.4
  7-phospho-2-dehydro-3-deoxy-D-arabino-heptonate = 3-dehydroquinate + phosphate [RHEA:21968]
  Cofactors: NAD(+), Co(2+), Zn(2+)
  Location: Cytoplasm
  Function: Catalyzes the conversion of 3-deoxy-D-arabino-heptulosonate 7-phosphate (DAHP) to dehydroquinate (DHQ).
  Evidence for the pathway: by sequence model
Step 3 of 7: 3-dehydroquinate dehydratase, gene aroQ (R01321), UniProt Q92QJ9, EC 4.2.1.10
  3-dehydroquinate = 3-dehydroshikimate + H2O [RHEA:21096]
  Evidence for the pathway: by sequence model
Step 4 of 7: Shikimate dehydrogenase (NADP(+)), gene aroE (R00003), UniProt Q92TF0, EC 1.1.1.25
  shikimate + NADP(+) = 3-dehydroshikimate + NADPH + H(+) [RHEA:17737]
  Function: Involved in the biosynthesis of the chorismate, which leads to the biosynthesis of aromatic amino acids. Catalyzes the reversible NADPH linked reduction of 3-dehydroshikimate (DHSA) to yield shikimate (SA).
  Evidence for the pathway: by sequence model
Step 5 of 7: Shikimate kinase, gene aroK (R02677), UniProt Q92ME6, EC 2.7.1.71
  shikimate + ATP = 3-phosphoshikimate + ADP + H(+) [RHEA:13121]
  Cofactors: Mg(2+)
  Location: Cytoplasm
  Evidence for the pathway: by sequence model
Step 6 of 7: 3-phosphoshikimate 1-carboxyvinyltransferase, gene aroA (R00253), UniProt Q92SV5, EC 2.5.1.19
  3-phosphoshikimate + phosphoenolpyruvate => 5-O-(1-carboxyvinyl)-3-phosphoshikimate + phosphate [RHEA:21256]
  Location: Cytoplasm
  Function: Catalyzes the transfer of the enolpyruvyl moiety of phosphoenolpyruvate (PEP) to the 5-hydroxyl of shikimate-3-phosphate (S3P) to produce enolpyruvyl shikimate-3-phosphate and inorganic phosphate.
  Evidence for the pathway: by sequence model
Step 7 of 7: Chorismate synthase, gene aroC (R00901), UniProt Q92RH3, EC 4.2.3.5
  5-O-(1-carboxyvinyl)-3-phosphoshikimate = chorismate + phosphate [RHEA:21020]
  Cofactors: FMNH2
  Function: Catalyzes the anti-1,4-elimination of the C-3 phosphate and the C-6 proR hydrogen from 5-enolpyruvylshikimate-3-phosphate (EPSP) to yield chorismate, which is the branch point compound that serves as the starting substrate for the three terminal pathways of aromatic amino acid biosynthesis. This reaction introduces a second double bond into the aromatic ring system.
  Evidence for the pathway: by sequence model
